EC 2.1.1.388: proline betaine--corrinoid protein Co-methyltransferase

Class: Transferases (EC 2.-.-.-) > Transferring one-carbon groups (EC 2.1.-.-) > Methyltransferases (EC 2.1.1.-)
Reaction catalysed:
- Co(I)-[quaternary-amine-specific corrinoid protein] + L-proline betaine + H(+) = methyl-Co(III)-[quaternary-amine-specific corrinoid protein] + N-methyl-L-proline
Rhea reactions: Co(I)-[quaternary-amine-specific corrinoid protein] + L-proline betaine + H(+) = methyl-Co(III)-[quaternary-amine-specific corrinoid protein] + N-methyl-L-proline (RHEA:75879)
Comments:
- The enzyme, characterized from the bacterium Eubacterium limosum, is a component of a system that transfers a methyl group from L-proline betaine to tetrahydrofolate, as part of an L-proline betaine degradation pathway.
- The resulting 5-methyltetrahydrofolate is processed to acetyl-CoA via the Wood--Ljungdahl pathway.
